FAD biosynthesis in Methanothermobacter thermautotrophicus (strain ATCC 29096 / DSM 1053 / JCM 10044 / NBRC 100330 / Delta H) (Methanobacterium thermoautotrophicum)

Class: Cofactor biosynthesis

Sub-pathway: FAD from FMN
Step 1 of 1: FAD synthase, gene ribL (MTH_844), UniProt O26932, EC 2.7.7.2
  FMN + ATP + H(+) = FAD + diphosphate [RHEA:17237]
  Cofactors: a divalent metal cation
  Evidence for the pathway: by sequence model
